EC 2.7.8.34: CDP-L-myo-inositol myo-inositolphosphotransferase (BRENDA)
BRENDA pathways: myo-inositol biosynthesis
MetaCyc pathways: di-myo-inositol phosphate biosynthesis

Borges, N.; Goncalves, L.G.; Rodrigues, M.V.; Siopa, F.; Ventura, R.; Maycock, C.; Lamosa, P.; Santos, H. Biosynthetic pathways of inositol and glycerol phosphodiesters used by the hyperthermophile Archaeoglobus fulgidus in stress adaptation (2006), J. Bacteriol., 188, 8128-8135.
Organisms: Archaeoglobus fulgidus
Protein: AF_0263 (O29976)
Natural substrates and products: CDP-1L-myo-inositol + 1L-myo-inositol 1-phosphate -> CMP + bis(1L-myo-inositol) 3,1'-phosphate 1-phosphate (the enzyme is involved in synthesis of di-myo-inositol phosphate. Archaeoglobus fulgidus accumulates di-myo-inositol phosphate and diglycerol phosphate in response to heat and osmotic stresses, respectively, and the level of glycero-phospho-myo-inositol increases primarily when the two stresses are combined)
Substrates and products: CDP-1L-myo-inositol + 1L-myo-inositol 1-phosphate -> CMP + bis(1L-myo-inositol) 3,1'-phosphate 1-phosphate
Function: physiological function (the enzyme is involved in synthesis of di-myo-inositol phosphate. Archaeoglobus fulgidus accumulates di-myo-inositol phosphate and diglycerol phosphate in response to heat and osmotic stresses, respectively, and the level of glycero-phospho-myo-inositol increases primarily when the two stresses are combined)

Rodrigues, M.V.; Borges, N.; Henriques, M.; Lamosa, P.; Ventura, R.; Fernandes, C.; Empadinhas, N.; Maycock, C.; da Costa, M.S.; Santos, H. Bifunctional CTP:inositol-1-phosphate cytidylyltransferase/CDP-inositol:inositol-1-phosphate transferase, the key enzyme for di-myo-inositol-phosphate synthesis in several (hyper)thermophiles (2007), J. Bacteriol., 189, 5405-5412.
Organisms: Aquifex aeolicus, Archaeoglobus fulgidus, Pyrococcus furiosus, Thermococcus kodakarensis
Protein: spsI (O67379) [Aquifex aeolicus]; AF_0263 (O29976) [Archaeoglobus fulgidus]; PF1058 (Q8U1Z6) [Pyrococcus furiosus]; TK2279 (Q5JDA9) [Thermococcus kodakarensis]
Natural substrates and products: CDP-1L-myo-inositol + 1L-myo-inositol 1-phosphate -> CMP + bis(1L-myo-inositol) 3,1'-phosphate 1-phosphate (the enzyme is involved in biosynthesis of bis(1L-myo-inositol) 1,3'-phosphate, a widespread organic solute in microorganisms adapted to hot environments) [Archaeoglobus fulgidus, Pyrococcus furiosus, Thermococcus kodakarensis, Aquifex aeolicus]
Substrates and products: CDP-1L-myo-inositol + 1L-myo-inositol 1-phosphate -> CMP + bis(1L-myo-inositol) 3,1'-phosphate 1-phosphate (bifunctional CTP:inositol-1-phosphate cytidylyltransferase/CDP-inositol:inositol-1-phosphate transferase. The cytidylyltransferase is absolutely specific for CTP and 1L-myo-inositol 1-phosphate. The di-myo-inositol-1,3'-phosphate-1'-phosphate synthase domain uses only 1L-myo-inositol 1-phosphate as an alcohol acceptor, but CDP-glycerol, as well as CDP-L-myo-inositol and CDP-D-myo-inositol, are recognized as alcohol donors) [Archaeoglobus fulgidus, Pyrococcus furiosus, Thermococcus kodakarensis, Aquifex aeolicus]; CDP-D-myo-inositol + 1L-myo-inositol 1-phosphate -> ? (bifunctional CTP:inositol-1-phosphate cytidylyltransferase/CDP-inositol:inositol-1-phosphate transferase. The cytidylyltransferase is absolutely specific for CTP and 1L-myo-inositol 1-phosphate. The di-myo-inositol-1,3'-phosphate-1'-phosphate synthase domain uses only 1L-myo-inositol 1-phosphate as an alcohol acceptor, but CDP-glycerol, as well as CDP-L-myo-inositol and CDP-D-myo-inositol, are recognized as alcohol donors) [Pyrococcus furiosus, Thermococcus kodakarensis, Aquifex aeolicus]; CDP-glycerol + 1D-myo-inositol 3-phosphate -> CMP + myo-L-inositol 1,1'-phosphoglycerol (bifunctional CTP:inositol-1-phosphate cytidylyltransferase/CDP-inositol:inositol-1-phosphate transferase. The cytidylyltransferase is absolutely specific for CTP and 1L-myo-inositol 1-phosphate. The di-myo-inositol-1,3'-phosphate-1'-phosphate synthase domain uses only 1L-myo-inositol 1-phosphate as an alcohol acceptor, but CDP-glycerol, as well as CDP-L-myo-inositol and CDP-D-myo-inositol, are recognized as alcohol donors) [Pyrococcus furiosus, Thermococcus kodakarensis, Aquifex aeolicus]; CDP-glycerol + 1L-myo-inositol 1-phosphate -> CMP + 1L-(1X-glyceryl)-myo-inositol phosphate 3-phosphate (bifunctional CTP:inositol-1-phosphate cytidylyltransferase/CDP-inositol:inositol-1-phosphate transferase. The cytidylyltransferase is absolutely specific for CTP and 1L-myo-inositol 1-phosphate. The di-myo-inositol-1,3'-phosphate-1'-phosphate synthase domain uses only 1L-myo-inositol 1-phosphate as an alcohol acceptor, but CDP-glycerol, as well as CDP-L-myo-inositol and CDP-D-myo-inositol, are recognized as alcohol donors) [Archaeoglobus fulgidus]
pH optimum: 7.6 (assay at) [Archaeoglobus fulgidus, Pyrococcus furiosus, Thermococcus kodakarensis, Aquifex aeolicus]
Temperature optimum: 80 °C (assay at) [Archaeoglobus fulgidus, Pyrococcus furiosus, Thermococcus kodakarensis, Aquifex aeolicus]
Cloning: expression in Escherichia coli [Archaeoglobus fulgidus, Pyrococcus furiosus, Thermococcus kodakarensis, Aquifex aeolicus]
Purification: partial [Archaeoglobus fulgidus, Pyrococcus furiosus, Thermococcus kodakarensis, Aquifex aeolicus]
Names used: CDP-inositol:inositol-1-phosphate transferase (bifunctional CTP:inositol-1-phosphate cytidylyltransferase/CDP-inositol:inositol-1-phosphate transferase (IPCT/DIPPS)) [Archaeoglobus fulgidus, Pyrococcus furiosus, Thermococcus kodakarensis, Aquifex aeolicus]; DIPPS (bifunctional CTP:inositol-1-phosphate cytidylyltransferase/CDP-inositol:inositol-1-phosphate transferase (IPCT/DIPPS)) [Archaeoglobus fulgidus, Pyrococcus furiosus, Thermococcus kodakarensis, Aquifex aeolicus]

Borges, N.; Matsumi, R.; Imanaka, T.; Atomi, H.; Santos, H. Thermococcus kodakarensis mutants deficient in di-myo-inositol phosphate use aspartate to cope with heat stress (2010), J. Bacteriol., 192, 191-197.
Organisms: Thermococcus kodakarensis
Protein: TK2279 (Q5JDA9)
Function: malfunction (deleting the gene encoding the key enzyme in di-myo-inositol phosphate synthesis, CTP:inositol-1-phosphate cytidylyltransferase/CDP-inositol:inositol-1-phosphate transferase, abolishes di-myo-inositol phosphate synthesis. Mutants deficient in di-myo-inositol phosphate use aspartate to cope with heat stress); physiological function (di-myo-inositol phosphate is part of the strategy used by Thermococcus kodakarensis to cope with heat stress. Aspartate can be used as an alternative solute of similar efficacy)
Names used: CTP:inositol-1-phosphate cytidylyltransferase (bifunctional enzyme CTP:inositol-1-phosphate cytidylyltransferase/CDP-inositol:inositol-1-phosphate transferase)

Brito, J.A.; Borges, N.; Santos, H.; Archer, M. Production, crystallization and preliminary X-ray analysis of CTP:inositol-1-phosphate cytidylyltransferase from Archaeoglobus fulgidus (2010), Acta Crystallogr. Sect. F, 66, 1463-1465.
Organisms: Archaeoglobus fulgidus, Archaeoglobus fulgidus AF0263
Substrates and products: CDP-1L-myo-inositol + 1L-myo-inositol 1-phosphate -> CMP + bis(1L-myo-inositol) 3,1'-phosphate 1-phosphate [Archaeoglobus fulgidus, Archaeoglobus fulgidus AF0263]
Localisation: soluble [Archaeoglobus fulgidus]
Crystal structure: apo enzyme, sitting drop vapor diffusion method, using 1.2-1.4 M trisodium citrate dihydrate, 100 mM HEPES pH 6.8-7.2 and 10 mM MgCl2 [Archaeoglobus fulgidus]
Cloning: expressed in Escherichia coli BL21(DE3)pLyS cells [Archaeoglobus fulgidus]
Purification: His-Trap column chromatography and Superdex G75 gel filtration [Archaeoglobus fulgidus]
Names used: CTP:inositol-1-phosphate cytidylyltransferase (bifunctional enzyme) [Archaeoglobus fulgidus]; IPCT [Archaeoglobus fulgidus]